Reaction: 4-carboxy-2-hydroxymuconate semialdehyde hemiacetal:NADP+ 2-oxidoreductase
KEGG reaction R04279

[Equation]
2-Hydroxy-2-hydropyrone-4,6-dicarboxylate + NADP+ <=> 2-Pyrone-4,6-dicarboxylate + NADPH + H+

[Compounds]
NADPH (C00005, C21H30N7O17P3)
NADP+ (C00006, C21H29N7O17P3)
H+ (C00080, H)
2-Pyrone-4,6-dicarboxylate (C03671, C7H4O6)
2-Hydroxy-2-hydropyrone-4,6-dicarboxylate (C05375, C7H6O6)

[Substrate-product pairs]
NADPH / NADP+ (RC00001)
2-Pyrone-4,6-dicarboxylate / 2-Hydroxy-2-hydropyrone-4,6-dicarboxylate (RC00251)

[Pathways]
Benzoate degradation (map00362)
Aminobenzoate degradation (map00627)
Metabolic pathways (map01100)
Microbial metabolism in diverse environments (map01120)

[Enzymes]
1.2.1.46 formaldehyde dehydrogenase (EC 1.1.1.312)

[Orthologs]
2-hydroxy-4-carboxymuconate semialdehyde hemiacetal dehydrogenase (ligC, K10219)

[Comment]
R04278 (NADH)

[Cross-references]
RHEA: 29590
